CYP21A1P (Homo sapiens): relations recorded in Comparative Toxicogenomics Database

CYP21A1P is affected by aristolochic acid A [PMID 33212167]; paracetamol [PMID 29067470]; tris(2-butoxyethyl) phosphate [PMID 29024780].